Pathway figure: Some RTKs regulate DDR through specific canonical pathways
Paper: Regulation of therapeutic resistance in cancers by receptor tyrosine kinases. Mei-Kuang Chen, et al. Am J Cancer Res. 2016;6(4):827-842. PMC4859887, F3
Text mining of the figure suggests these Homo sapiens genes: EGFR, PCNA, XRCC1, ERCC1, CDK2, CDK1

Caption: Some RTKs regulate DDR through specific canonical pathways. The chemical-induced EGFR activation will activate AKT pathway to upregulate the expression of cyclin A, B, E and CDK 1, 2 to promote cell cycle. On the other hand, the radiation-induced EGFR activation will activate RAS pathways to increase expression of XRCC1 and ERCC1 in cancer cells. MET can downregulate the expression of AIF specifically through the FAK pathway. Ron promotes PCNA Y211 phosphorylation through c-ABL mediated pathway.
